Possible Homo sapiens genes, matched automatically to the figure's text: TLR4, KLF2, KLF4, PDCD10

Caption: The gut microbiome and gut barrier are drivers of cavernoma formation. Gram-negative bacteria (GNB) and GNB-derived lipopolysaccharide (LPS) translocate across the mucosal and epithelial gut barrier into blood stream. LPS activates Toll-like Receptor 4 (TLR4) on brain endothelial cells and serves as an inflammatory upstream input into the MEKK3-KLF2/4 signaling pathway. PDCD10, unlike KRIT1 and CCM2, is required for the secretion of mucus by intestinal goblet cells. Germline loss of one PDCD10 allele reduces the gut barrier, thereby increasing translocation of LPS to the blood and accelerating the growth of CCM lesions in the brain. Adapted from Tang et al.,
Paper: Cerebral Cavernous Malformation: From Mechanism to Therapy. Daniel A. Snellings, et al. Circ Res. ;129(1):195-215. PMC8922476, F3
Pathway figure: Gut-brain axis of CCM disease
